RHEA:37335: dihydropyrimidinase

Enzyme classification: EC 3.5.2.2, dihydropyrimidinase
Equation: 5,6-dihydrothymine + H2O = 3-(carbamoylamino)-2-methylpropanoate + H(+)
Left side:
- 5,6-dihydrothymine: CHEBI:27468; formula C5H8N2O2, charge 0; SMILES CC1CNC(=O)NC1=O
- H2O [water]: CHEBI:15377; formula H2O, charge 0; SMILES O
Right side:
- 3-(carbamoylamino)-2-methylpropanoate [3-ureidoisobutyrate(1−)]: CHEBI:74414; formula C5H9N2O3, charge -1; SMILES CC(CNC(N)=O)C(=O)[O-]
- H(+) [hydron]: CHEBI:15378; formula H, charge 1; SMILES [H+]
Reaction SMILES (left to right): CC1CNC(=O)NC1=O.[H]O[H]>>CC(CNC(N)=O)C(=O)[O-].[H+]
Status: approved, chemically balanced.
Cross-references: Reactome R-HSA-73618.5; MetaCyc RXN-11211

Enzymes curated in Swiss-Prot (11 proteins, 9 organisms):
- Dictyostelium discoideum (Social amoeba): pyd2, Dihydropyrimidinase (Q55DL0; physiological direction left-to-right; experimental; PMID:12626710)
- Lachancea kluyveri (strain ATCC 58438 / CBS 3082 / BCRC 21498 / NBRC 1685 / JCM 7257 / NCYC 543 / NRRL Y-12651) (Yeast) (Saccharomyces kluyveri): PYD2, Dihydropyrimidinase (Q9P903; physiological direction left-to-right; experimental; PMID:10656811, PMID:12626710)
- Rattus norvegicus (Rat): Dpys, Dihydropyrimidinase (Q63150; physiological direction left-to-right; experimental; PMID:8307005)
- Arabidopsis thaliana (Mouse-ear cress): PYD2, Dihydropyrimidinase (Q9FMP3; physiological direction left-to-right; curator inference; PMID:19413687)
- Caenorhabditis briggsae: dhp-1, Dihydropyrimidinase 1 (Q60Q85; physiological direction left-to-right; by similarity); dhp-2, Dihydropyrimidinase 2 (Q61YQ1; physiological direction left-to-right; by similarity)
- Caenorhabditis elegans: dhp-2, Dihydropyrimidinase 2 (Q18677; physiological direction left-to-right; curator inference; PMID:11167013); dhp-1, Dihydropyrimidinase 1 (Q21773; physiological direction left-to-right; curator inference; PMID:11167013)
- Drosophila melanogaster (Fruit fly): CRMP, Dihydropyrimidinase CRMP (Q8IPQ2; physiological direction left-to-right; by similarity)
- Homo sapiens (Human): DPYS, Dihydropyrimidinase (Q14117; physiological direction left-to-right; curator inference; PMID:9718352)
- Mus musculus (Mouse): Dpys, Dihydropyrimidinase (Q9EQF5; physiological direction left-to-right; by similarity)

Literature: PMID:8307005, PMID:2714293, PMID:12626710
